CellML model, repository biosimulations/biosimulations-physiome: thirst_drinking_and_salt_appetite_model

The salt appetite is considered in this model to be related to the adequacy of body metabolism, as measured by the PO2 level in the non-muscle tissue cells (POT). Also, when the concentration of angiotensin increases (ANM), this, too, increases salt intake. For instance, in circulatory shock, when the adequacy of metabolism falls, the person develops a salt appetite. For lack of information, no control function of salt concentration per se has been assumed, merely that when the body salt falls, circulatory effectiveness falls, angiotensin increases, and a salt appetite develops. Three separate factors are assumed to drive the thirst mechanism, the concentration of antidiuretic hormone, which in turn is driven by changes in electrolyte composition (as detailed in another section) and second, the effect of angiotensin on thirst, and third, the effect of the salt appetite stimulation on thirst.
Encapsulation grouping component containing all the components in the Thirst, Drinking and Salt Appetite Model. The inputs and outputs of the Thirst, Drinking and Salt Appetite Model must be passed by this component.
TS1, TS1A, TS2, TS2A, TS2B, TS2C, TS3, and TS4: These are curve-fitting blocks to derive a value for salt appetite and for partial control of thirst (STH) based on the input values of PO2 in the non-muscle tissue cells (POT) and the angiotensin multiplier effect (ANM). The constant ANMSLT sets the sensitivity of salt appetite to angiotensin, and the constant Z10 sets the PO2 level below which POT exerts its effects.
TS1, TS1A, TS2, TS2A, TS2B, TS2C, TS3, and TS4: These are curve-fitting blocks to derive a value for salt appetite and for partial control of thirst (STH) based on the input values of PO2 in the non-muscle tissue cells (POT) and the angiotensin multiplier effect (ANM). The constant ANMSLT sets the sensitivity of salt appetite to angiotensin, and the constant Z10 sets the PO2 level below which POT exerts its effects.
TS1, TS1A, TS2, TS2A, TS2B, TS2C, TS3, and TS4: These are curve-fitting blocks to derive a value for salt appetite and for partial control of thirst (STH) based on the input values of PO2 in the non-muscle tissue cells (POT) and the angiotensin multiplier effect (ANM). The constant ANMSLT sets the sensitivity of salt appetite to angiotensin, and the constant Z10 sets the PO2 level below which POT exerts its effects.
TS1, TS1A, TS2, TS2A, TS2B, TS2C, TS3, and TS4: These are curve-fitting blocks to derive a value for salt appetite and for partial control of thirst (STH) based on the input values of PO2 in the non-muscle tissue cells (POT) and the angiotensin multiplier effect (ANM). The constant ANMSLT sets the sensitivity of salt appetite to angiotensin, and the constant Z10 sets the PO2 level below which POT exerts its effects.

Component effect_of_salt_appetite_stimulation_on_thirst
  ANMSML = (ANM - 1) * ANMSLT + 1
  STH1 = (Z10 - POT)^2 * Z11 * ANMSML
  STH = {0.8 if STH1 < 0.8; 8 if STH1 > 8; otherwise STH1}
Component effect_of_antidiuretic_hormone_on_thirst
  AHCM = (ADHC - 1) * AHTHM + 1
Component effect_of_angiotensin_on_thirst
  ANMTH = (ANM - 1) * ANMTM * 0.001
Component rate_of_fluid_intake
  values: TVD = TVD_init L per minute
  AHTH1 = AHCM * STH * 0.001
  AHTH = {0 if AHTH1 < 0; otherwise AHTH1}
  TVZ1 = (ANMTH + AHTH) * 1
  TVZ = {0 if TVZ1 < 0; otherwise TVZ1}
  d(TVD)/dtime = (TVZ + DR - TVD) / TVDDL